Organism: Zygosaccharomyces rouxii (Yeast) (Saccharomyces rouxii)

Sub-pathway: AMP from IMP
Step 1 of 2: Adenylosuccinate synthetase, gene ZYRO0F15202g, UniProt C5DYR7, EC 6.3.4.4
  IMP + L-aspartate + GTP = N(6)-(1,2-dicarboxyethyl)-AMP + GDP + phosphate + 2 H(+) [RHEA:15753]
  Cofactors: Mg(2+)
  Location: Cytoplasm
  Function: Plays an important role in the de novo pathway and in the salvage pathway of purine nucleotide biosynthesis. Catalyzes the first committed step in the biosynthesis of AMP from IMP (By similarity).
  Evidence for the pathway: by sequence model

Pathway: AMP biosynthesis via de novo pathway (purine metabolism) in Zygosaccharomyces rouxii (Yeast) (Saccharomyces rouxii).
